Solute carrier family 2, facilitated glucose transporter member 11 (gene SLC2A11, UniProt Q9BYW1, HMDBP11761, locus 22q11.23); also called Glucose transporter type 10, Glucose transporter type 11, GLUT-10, GLUT-11

Organism: Homo sapiens
Specific function: Facilitative glucose transporter.

Gene Ontology:
Biological process: carbohydrate transport; transmembrane transport
Cellular component: integral to membrane; plasma membrane
Molecular function: substrate-specific transmembrane transporter activity